Text mining of the figure suggests these Homo sapiens genes: ACE2, ABCA1, FGF21

Caption: Protective effects of fibroblast growth factor 21 in cardiovascular disease. Most work on the protective effects of FGF21 in CVD has focused on FGF21 signaling primarily in tissues, such as the liver, kidney, adipose tissue, and heart (i.e. effects on cardiomyocytes). The induction of angiotensin converting enzyme 2 (ACE2) in adipocytes and renal cells by FGF21 attenuates pathologic vascular remodeling, fibrosis, and inflammation in hypertension. The induction of adiponectin in adipocytes and the liver by FGF21 limits vascular inflammation in atherosclerosis and cardiac dysfunction in MI and suppresses smooth muscle cell proliferation and macrophage oxLDL uptake directly. In atherosclerosis, FGF21 directly inhibits cholesterol biosynthesis by signaling on hepatocytes. The immune effects of FGF21 have primarily been studied in vitro (see box). FGF21 suppresses macrophage pro-inflammatory cytokine production and foam cell formation by inducing the nuclear factor erythroid 2-related factor 2 (Nrf2) pathway and upregulation of cholesterol efflux machinery (e.g. ABCA1, ABCG1) in vitro. It is unknown whether FGF21 impacts myeloid cell and other leukocyte functions in cardiovascular disease in vivo.
Paper: Growth factors as immunotherapeutic targets in cardiovascular disease. John E. Mindur, et al. Arterioscler Thromb Vasc Biol. ;39(7):1275-1287. PMC6613384, F3
Pathway figure: Protective effects of fibroblast growth factor 21 in cardiovascular disease
